FBXO44: innate immunity interactions
Curated in InnateDB. Organism: Homo sapiens.

- Complex of 4 interactors (physical association). anti tag coimmunoprecipitation, fibroblast, kidney, PMID 18203720